MNXR202345: reaction in the MetaNetX namespace

Reaction: reduced [NADH--hemoprotein reductase] (MNXM1090992) + O2 (MNXM735438) + 5-oxo-(6E,8Z)-octadecadienoate (MNXM745350) = oxidized [NADH--hemoprotein reductase] (MNXM1090993) + 5-oxo-18-hydroxy-(6E,8Z)-octadecadienoate (MNXM1378814) + H2O (WATER)
Not balanced or not checked.
Compounds:
- reduced [NADH--hemoprotein reductase] (MNXM1090992; rheaG:14893)
- O2 (MNXM735438; chebi:15379), O2, charge 0, SMILES O=O
- 5-oxo-(6E,8Z)-octadecadienoate (MNXM745350; chebi:194452), C18H29O3, charge -1, SMILES CCCCCCCCC/C=C\C=C\C(=O)CCCC(=O)[O-]
- oxidized [NADH--hemoprotein reductase] (MNXM1090993; rheaG:14894)
- 5-oxo-18-hydroxy-(6E,8Z)-octadecadienoate (MNXM1378814; chebi:194460), C18H29O4, charge -1, SMILES O=C([O-])CCCC(=O)/C=C/C=C\CCCCCCCCCO
- H2O (WATER; mnx:WATER), H2O, charge 0, SMILES [H]O[H]

The same reaction in each source database:
- Rhea 75831: 5-oxo-(6E,8Z)-octadecadienoate + reduced [NADH--hemoprotein reductase] + O2 = 5-oxo-18-hydroxy-(6E,8Z)-octadecadienoate + oxidized [NADH--hemoprotein reductase] + H2O + H(+)
